Automatic matches of the figure's words to Homo sapiens gene names (unchecked): GSPT1, GSPT2, ZFP91, IKZF1, IKZF3, PDE6D, IKZF2
Automatic matches of the figure's words to Mus musculus gene names (unchecked): Gspt1, Gspt2, Zfp91, Ikzf1, Ikzf3, Pde6d, Ikzf2

Caption: (A) Mechanism of MGs causing neosubstrate degradation through the UPS pathway; (B) Reported CRBN MG degraders and their primary targets
Paper: Advances in molecular glue degraders for targeted protein degradation: Focus on NEK7, WEE1, CDK2, GSPT1 and VAV1. Binbin Cheng, et al. Asian J Pharm Sci. 2026 Feb;21(1). PMC12905989, F1
Pathway figure: Advances in molecular glue degraders for targeted protein degradation: Focus on NEK7, WEE1, CDK2, GSPT1 and VAV1
